Category: Endothelial cells
Organism: Homo sapiens
Source: PanglaoDB, cell type

Members (195):
- ABCG2, ACKR1, ACVRL1, ADAMTS1, ADGRF5, ADGRL4, ADIRF, ADORA2A, APLN, APLNR, APOLD1, AQP1, AQP7, ARAP3, ARHGEF15, BDP1, BIRC2, BMP2, BMX, BTNL9, C1QTNF1, C7, CALCRL, CARD10, CASZ1, CAV1, CAVIN2, CCL14, CCL19, CCL23, CCN2, CD300LG, CD34, CD36, CD46, CD55, CD82, CD9, CD93, CDH5, CDKN1C, CHST1, CLDN5, CLEC14A, CLEC1B, CLEC4G, CLIC4, CRHBP, CXCL1, CYP1B1
- DLL4, DNASE1L3, DPP4, ECE1, ECSCR, EDNRB, EGFL7, EHD3, ELK3, EMCN, EMP1, ENG, EPAS1, ERG, ESM1, ETS1, EXOC3L1, F8, FABP4, FAM167B, FCN2, FCN3, FHL2, FLI1, FLT1, FLT4, FOXF1, FOXF2, GIMAP5, GJA4, GJA5, GLYCAM1, GNG11, GPIHBP1, GPM6A, GPR182, HEXIM1, HEY1, HSPG2, HYAL2, ICAM1, ICAM2, ID1, ID3, IFI27, IGFBP7, IL1A, INMT, IRX3, ITGB3
- KCNJ8, KDR, KLK1, LIFR, LOX, LTC4S, LYVE1, MADCAM1, MCAM, MEOX1, MEOX2, MFSD2A, MGLL, MGP, MMRN1, MMRN2, MYF6, MYLK, NHERF2, NOS3, NOSTRIN, NOTCH4, NPR1, NRP2, OIT3, P05533, P0CW02, P21447, PALMD, PCAT19, PCDH12, PDGFB, PDPN, PECAM1, PLAC8, PLEC, PLVAP, PODXL, POSTN, PRKCH, PROCR, PROX1, PTGDS, PTPRB, Q64444, Q9EP96, Q9QX15, RAMP3, RASGRP3, RASIP1
- RBP7, RGCC, RGS5, RNASE1, RND1, ROBO4, RPRM, S100A10, S100A13, SCARF1, SELE, SEMA3D, SEMA7A, SGK1, SLC2A1, SLC38A5, SLC7A5, SLCO1C1, SOX18, SOX7, SPARC, SPARCL1, SPNS2, SRGN, SRPX, STAB1, STAB2, TBX1, TCF15, TEK, TGFBR2, THBD, THSD1, TIE1, TIMP3, TM4SF1, TMEM100, TSPAN8, USHBP1, VCAM1, VEGFC, VWA1, VWF, WFDC1, XDH